iRC1080: Nitrogen metabolism
Organism: Chlamydomonas reinhardtii
11 reactions and 20 genes.

reaction | equation | compartment | EC | gene rule | PMID
AMID_1: Acetamidase | Acetamide + H2O → Acetate + H+ + Ammonium | cytosol | 3.5.1.4 | CRv4_Au5_s2_g8866_t1 or CRv4_Au5_s18_g7992_t1 | -
CPS: Carbamoyl-phosphate synthase (ammonia) | 2 ATP + CO2 + H2O + Ammonium → 2 ADP + Carbamoyl phosphate + 3 H+ + Phosphate | chloroplast | 6.3.4.16 | CRv4_Au5_s28_g10053_t1 | -
FORA: Formamidase | Formamide + H2O → Formate + H+ + Ammonium | cytosol | 3.5.1.49 | CRv4_Au5_s16_g6887_t1 | -
GLUS_nadph: Glutamate synthase (NADPH) | 2-Oxoglutarate + L-Glutamine + H+ + NADPH → 2 L-Glutamate + NADP+ | chloroplast | 1.4.1.13 | CRv4_Au5_s13_g4905_t1 | -
GLYCLm: Glycine cleavage system  mitochondrial | CO2 + 5,10-Methylenetetrahydrofolate + NADH + Ammonium → Glycine + NAD+ + 5,6,7,8-Tetrahydrofolate | mitochondria | 1.4.4.2, 1.8.1.4, 2.1.2.10 | (CRv4_Au5_s10_g816_t1 and CRv4_Au5_s12_g4121_t1) or (CRv4_Au5_s10_g816_t1 and CRv4_Au5_s3_g11019_t1) | -
NITR_NO: Nitrite reductase (NO-forming) | Ferrocytochrome c C42H53FeN8O6S2 + 2 H+ + Nitrite → Ferricytochrome c C42H52FeN8O6S2 + H2O + Nitric oxide | chloroplast | - | (CRv4_Au5_s8_g14676_t1 and CRv4_Au5_s16_g6082_t1) or (CRv4_Au5_s8_g14676_t1 and CRv4_Au5_s16_g6473_t1) | -
NO2R: Ammonia:ferredoxin oxidoreductase | 6 Reduced ferredoxin + Nitrite → 6 Oxidized ferredoxin + 2 H2O + 4 H+ + Ammonium | chloroplast | 1.7.7.1 | (CRv4_Au5_s9_g15689_t1 and CRv4_Au5_s16_g6229_t1) or (CRv4_Au5_s9_g15689_t1 and CRv4_Au5_s17_g7064_t1) or (CRv4_Au5_s9_g15689_t1 and CRv4_Au5_s3_g10824_t1) or (CRv4_Au5_s9_g15689_t1 and CRv4_Au5_s6_g13523_t1) or (CRv4_Au5_s9_g15689_t1 and CRv4_Au5_s7_g14133_t1) | -
NODOx: Nitric oxide dioxygenase | NADH + 2 Nitric oxide + 2 O2 → H+ + NAD+ + 2 Nitrate | cytosol | 1.14.12.17 | CRv4_Au5_s1_g981_t1 | -
NITR: Nitrate reductase (NADH) | H+ + NADH + Nitrate → H2O + NAD+ + Nitrite | cytosol | 1.7.1.2, 1.7.1.1 | CRv4_Au5_s9_g15693_t1 | -
NODOy: Nitric oxide dioxygenase | NADPH + 2 Nitric oxide + 2 O2 → H+ + NADP+ + 2 Nitrate | cytosol | 1.14.12.17 | CRv4_Au5_s1_g981_t1 | -
URCBm: Urea carboxylase, mitochondria | ATP + Bicarbonate + Urea CH4N2O → ADP + Allophanate + 2 H+ + Phosphate | mitochondria | 6.3.4.6 | CRv4_Au5_s8_g14666_t1 | -